Diagram of ouabain/EO-activated, A2 Na+ pump/Src-mediated signaling cascade (the EO/A2 Na+ pump signalosome)
How NaCl raises blood pressure: a new paradigm for the pathogenesis of salt-dependent hypertension. Mordecai P. Blaustein, et al. Am J Physiol Heart Circ Physiol. 2012 Mar 1;302(5):H1031-H1049. PMC3311458, F5

Diagram of ouabain/EO-activated, α2 Na+ pump/Src-mediated signaling cascade (the EO/α2 Na+ pump signalosome). EO binding to the α2 Na+ pump activates a Src (Src family tyrosine kinase), which, in turn, activates mitogen-activated protein kinases (MAPKs) such as P38 and extracellular signal-regulated kinases (ERK1/2). This leads to altered expression and/or phosphorylation of several ion transport proteins including the α2 Na+ pump, NCX, and ROC and SOC. As described in main text, these mechanisms are cell type specific. Ouabain/EO triggers upregulation of Ca2+signaling proteins and vasoconstriction in arterial myocytes and attenuated vasodilation in endothelial cells. This slow signaling pathway thus modulates the rapid Ca2+signaling mechanisms diagrammed in . EGFR, epidermal growth factor receptor.

Possible Mus musculus genes, matched automatically to the figure's text: soc, Eo, Egfr, Src
